Organism: Homo sapiens
Source: CORUM
Cell line: HEK293 cells
Purification: cosedimentation in solution; fluorescence technology
Reference: PMID 20533308

Subunits (2):
- KCNQ1 (potassium voltage-gated channel subfamily Q member 1): Potassium voltage-gated channel subfamily KQT member 1
- KCNE4 (potassium voltage-gated channel subfamily E regulatory subunit 4): Potassium voltage-gated channel subfamily E member 4

Complex: KCNQ1-KCNE4 complex
Synonyms: Kv7.1-KCNE5 complex
Functions: voltage-gated potassium channel activity; voltage-gated potassium channel complex; potassium ion transmembrane transport
